# SERPINA3-CTSG complex

Organism: Homo sapiens

## Subunits
Cathepsin G (CTSG, UniProt P08311), EC 3.4.21.20. Serine protease with trypsin- and chymotrypsin-like specificity. Cleaves complement C3. Has antibacterial activity against the Gram-negative bacterium P.aeruginosa, antibacterial activity is inhibited by LPS from P.aeruginosa, Z-Gly-Leu-Phe-CH2Cl and phenylmethylsulfonyl fluoride.
Alpha-1-antichymotrypsin (SERPINA3, UniProt P01011). Although its physiological function is unclear, it can inhibit neutrophil cathepsin G and mast cell chymase, both of which can convert angiotensin-1 to the active angiotensin-2.